2-Oxoarginine (cpd03528) in ModelSEED biochemistry

formula C6H11N3O3, charge 0, mass 173.0

Formed in:
- H2O + O2 + L-Arginine <=> NH3 + H2O2 + 2-Oxoarginine (rxn00398, EC 1.4.3.-, 1.4.3.2)
- CO2 + 4-Guanidinobutanal <=> H+ + 2-Oxoarginine (rxn02817)
- Pyruvate + L-Arginine <=> L-Alanine + 2-Oxoarginine (rxn12670)